Possible Homo sapiens genes, matched automatically to the figure's text: NES, PRKCI, GRB2, SOS2, KRAS, SOS1, PRKAG2, MKNK1, CRK, RPTOR, GLA, PRKACA, PRKACB, PHKB, PDPK1, PPP1CB, HK2, PYGL, LIPG, DGKB, GPAT2, AGPAT4, IKBKB, DGKQ, DGKG, CALM1, ALDH3A2, FASN, ELK1, ADH6, CTSK, ACAA2, HADH, FOXO1, GCDH, ACADVL, SOCS1, EHHADH, ACADS, EIF4E2, ACOX1, BRAF, HADHB, CPT1A, PIK3R2
Possible Mus musculus genes, matched automatically to the figure's text: Nes, Prkci, Grb2, Sos2, Kras, Sos1, Prkag2, Mknk1, Crk, Rptor, Gla, Prkaca, Prkacb, Phkb, Pdpk1, hs, Ppp1cb, Hk2, Pygl, Lipg, Dgkb, Gpat2, Agpat4, Ikbkb, Dgkq, Dgkg, Calm1, Aldh3a2, Fasn, Elk1, Ctsk, Acaa2, Hadh, Foxo1, Gcdh, Acadvl, Socs1, Ehhadh, Dh, Acads, Eif4e2, Acox1, Braf, Hadhb, Cpt1a, Pik3r2

Caption: GSEA analysis and gene‐pathway regulatory network in the liver. A, MyD88 positively correlated with glycerolipid metabolism and negatively correlated with insulin signalling pathway. B, Regulatory Network visualization between MyD88 regulated gene sets and the key regulated signalling pathways. C, CTSK positively correlated with glycerolipid metabolism and fatty acid metabolism and negatively correlated with insulin signalling pathway. D, Regulatory Network visualization between CTSK regulated gene sets and the key regulated signalling pathways
Paper: Herbal formula LLKL ameliorates hyperglycaemia, modulates the gut microbiota and regulates the gut‐liver axis in Zucker diabetic fatty rats. Mei Li, et al. J Cell Mol Med. 2021 Jan;25(1):367-382. PMC7810939, F6
Pathway figure: GSEA analysis and gene‐pathway regulatory network in the liver
